Slc39a6 (MGI:MGI:2147279)
Organism: Mus musculus
Type: Gene Ontology causal activity model

Other statements:
- Slc39a6 (located in endoplasmic reticulum) [direct assay: PMID 11891044]